Ras pathway was hyperactivated in Sorafenib-resistant SKOV-3 cells
Oncobox Bioinformatical Platform for Selecting Potentially Effective Combinations of Target Cancer Drugs Using High-Throughput Gene Expression Data. Maxim Sorokin, et al. Cancers (Basel). 2018 Oct;10(10):365. PMC6209915, Figure 8

Ras pathway was hyperactivated in Sorafenib-resistant SKOV-3 cells. The pathway was visualized using Oncobox software. The pathway is shown as an interacting network, where green arrows indicate activation and red arrows indicate inhibition. Color depth of each node of the network corresponds to the logarithms of the case-to-normal (CNR) expression rate for each node, where “normal” is a geometric average between intact SKOV3 cells, the scale represents extent of up/downregulation. The molecular targets of Sorafenib and U73122 are shown by black arrows. Predicted bypass of nodes targeted by Sorafenib is shown on bold arrows.

Possible Homo sapiens genes, matched automatically to the figure's text: GDNF, GNAQ, LAT, ZAP70, SYK, CRKL, BCR, GRB2, FYN, RASA3, RASA2, RALGDS, RIN1, RALA, CDC42, RAC1, RAP1A, RHOA, ELK4, JUN, CCND1, ATF2, CDK4, LCK
